Relations of Homo sapiens PRMT7 in Comparative Toxicogenomics Database, through Pathway Commons
Gene-to-gene relations here were derived automatically, often by joining two papers through a shared chemical. They need not mean that one gene acts on the other.

PRMT7 has its expression controlled by PPARA [PMID 19710929].
PRMT7 is affected by 17beta-estradiol [PMID 17404688]; 2,3,7,8-tetrachlorodibenzodioxine [PMID 21570461, 22574217]; 8-Br-cAMP [PMID 22079614]; Copper [PMID 20971185]; Resveratrol [PMID 23557933]; S-adenosyl-L-homocysteine [PMID 33577917]; aflatoxin B1 [PMID 27153756]; atrazine [PMID 22378314]; berberine [PMID 27311644]; copper(II) sulfate [PMID 19549813]; cyclosporin A [PMID 20106945]; doxorubicin [PMID 29803840]; leflunomide [PMID 28988120]; pirinixic acid [PMID 19710929]; progesterone [PMID 17404688]; ribavirin [PMID 33577917, 34919946]; silicon dioxide [PMID 34973136]; sodium arsenite [PMID 28595984, 29361514, 34032870].